Automatic matches of the figure's words to Homo sapiens gene names (unchecked): PDK1, PTEN, MTOR, RICTOR, TSC1, TSC2, GSK3B, CCND1, BAD

Caption: A schematic diagram depicting the most representative signaling of the PI3K/AKT pathway.
Paper: The PTEN/PI3K/AKT Pathway in vivo, Cancer Mouse Models. Amancio Carnero, et al. Front Oncol. 2014;4:252. PMC4172058, Figure 1
Pathway figure: Schematic diagram depicting the most representative signaling of the PI3K/AKT pathway
